Pathway figure: SGA-induced impairment in skeletal muscle insulin signaling and glucose uptake
Paper: Second-Generation Antipsychotics and Dysregulation of Glucose Metabolism: Beyond Weight Gain. Diana Grajales, et al. Cells. 2019 Nov;8(11):1336. PMC6912706, F3

Caption: SGA-induced impairment in skeletal muscle insulin signaling and glucose uptake. SGAs impact the insulin signaling pathway at two levels: inhibition of IRS-1/2 phosphorylation and inhibition of AKT and GSK3 phosphorylation, with H1R antagonism being the proposed SGAs target in insulin signaling impairment. SGAs could also increase glucose uptake via AMPK activation, although these drugs most likely exert inhibition of this effect. GLUT4 translocation has been proposed a plausible target for SGAs-reduced glucose uptake in muscle.
